A KEGG ortholog group

## Functional classification
- KEGG Orthology (KO) > Not Included in Pathway or Brite > Unclassified: metabolism > Enzymes with EC numbers

The ortholog described above: cation-transporting P-type ATPase B
KEGG ortholog K12949
Symbol: ctpB
EC: 7.2.2.-

## Genes in model organisms
- Mycobacterium tuberculosis H37Rv: ctpB

## Cross-references
- COG: COG2217
- GO: 0019829
- TC: 3.A.3
